Olfr916 (MGI:MGI:3030750)
Organism: Mus musculus
Type: Gene Ontology causal activity model

Annotated activities:
- Or8b51 acts causally upstream of or within G protein-coupled receptor signaling pathway [sequence alignment: PMID 14611657]
- Or8b51 acts causally upstream of or within sensory perception of smell [sequence alignment: PMID 14611657]
- Or8b51 has olfactory receptor activity [sequence alignment: PMID 14611657]
Other statements:
- Or8b51 (located in membrane) [sequence alignment: PMID 14611657]